RHEA:24292: amino-acid N-acetyltransferase (part 2 of 2)

- Mesorhizobium japonicum (strain LMG 29417 / CECT 9101 / MAFF 303099) (Mesorhizobium loti (strain MAFF 303099)): argJ, Arginine biosynthesis bifunctional protein ArgJ (Q98G72; by sequence model)
- Methylococcus capsulatus (strain ATCC 33009 / NCIMB 11132 / Bath): argJ, Arginine biosynthesis bifunctional protein ArgJ (Q607S6; by sequence model)
- Meyerozyma guilliermondii (strain ATCC 6260 / CBS 566 / DSM 6381 / JCM 1539 / NBRC 10279 / NRRL Y-324) (Yeast) (Candida guilliermondii): ARG2, Amino-acid acetyltransferase, mitochondrial (A5DA88); PGUG_00255, Arginine biosynthesis bifunctional protein ArgJ, mitochondrial (A5DAF0; by sequence model)
- Moritella abyssi: argHA, Bifunctional protein ArgHA (Q9K3D6)
- Moritella profunda: argHA, Bifunctional protein ArgHA (Q9K3D7)
- Mycobacterium bovis (strain ATCC BAA-935 / AF2122/97): argJ, Arginine biosynthesis bifunctional protein ArgJ (P63572; by sequence model)
- Mycobacterium leprae (strain TN): argJ, Arginine biosynthesis bifunctional protein ArgJ (Q9CC14; by sequence model)
- Mycobacterium tuberculosis (strain CDC 1551 / Oshkosh): argJ, Arginine biosynthesis bifunctional protein ArgJ (P9WPZ2; by sequence model)
- Mycolicibacterium paratuberculosis (strain ATCC BAA-968 / K-10) (Mycobacterium paratuberculosis): argJ, Arginine biosynthesis bifunctional protein ArgJ (P62063; by sequence model)
- Mycosarcoma maydis (Corn smut fungus) (Ustilago maydis): UMAG_10308, Arginine biosynthesis bifunctional protein ArgJ, mitochondrial (P0CH65; by sequence model)
- Neisseria gonorrhoeae: argJ, Arginine biosynthesis bifunctional protein ArgJ (P38434; by sequence model)
- Neisseria gonorrhoeae (strain ATCC 700825 / FA 1090): argJ, Arginine biosynthesis bifunctional protein ArgJ (Q5F7I3; by sequence model)
- Neisseria meningitidis serogroup A / serotype 4A (strain DSM 15465 / Z2491): argJ, Arginine biosynthesis bifunctional protein ArgJ (P63573; by sequence model); argA, Amino-acid acetyltransferase (Q9JW21)
- Neisseria meningitidis serogroup B (strain ATCC BAA-335 / MC58): argJ, Arginine biosynthesis bifunctional protein ArgJ (P63574; by sequence model); argA, Amino-acid acetyltransferase (Q9JXU9)
- Neurospora crassa (strain ATCC 24698 / 74-OR23-1A / CBS 708.71 / DSM 1257 / FGSC 987): B9K17.150, Arginine biosynthesis bifunctional protein ArgJ, mitochondrial (A7UWD5; by sequence model); arg-14, Amino-acid acetyltransferase, mitochondrial (Q1K8F6)
- Nitratidesulfovibrio vulgaris (strain ATCC 29579 / DSM 644 / CCUG 34227 / NCIMB 8303 / VKM B-1760 / Hildenborough) (Desulfovibrio vulgaris): argJ, Arginine biosynthesis bifunctional protein ArgJ (P62060; by sequence model)
- Nitrobacter winogradskyi (strain ATCC 25391 / DSM 10237 / CIP 104748 / NCIMB 11846 / Nb-255): argJ, Arginine biosynthesis bifunctional protein ArgJ (Q3SVN6; by sequence model)
- Nitrosococcus oceani (strain ATCC 19707 / BCRC 17464 / JCM 30415 / NCIMB 11848 / C-107): argJ, Arginine biosynthesis bifunctional protein ArgJ (Q3J7A0; by sequence model)
- Nitrosomonas europaea (strain ATCC 19718 / CIP 103999 / KCTC 2705 / NBRC 14298): argJ, Arginine biosynthesis bifunctional protein ArgJ (Q82SU1; by sequence model)
- Nocardia farcinica (strain IFM 10152): argJ, Arginine biosynthesis bifunctional protein ArgJ (Q5YYF8; by sequence model)
- Nostoc sp. (strain PCC 7120 / SAG 25.82 / UTEX 2576): argJ2, Arginine biosynthesis bifunctional protein ArgJ 2 (Q8YPF9; by sequence model); argJ1, Arginine biosynthesis bifunctional protein ArgJ 1 (Q8YVA8; by sequence model)
- Oceanobacillus iheyensis (strain DSM 14371 / CIP 107618 / JCM 11309 / KCTC 3954 / HTE831): argJ, Arginine biosynthesis bifunctional protein ArgJ (Q8CUN1; by sequence model)
- Oryza sativa subsp. indica (Rice): OsI_11009, Arginine biosynthesis bifunctional protein ArgJ, chloroplastic (B8AL33; by sequence model)
- Oryza sativa subsp. japonica (Rice): Os03g0279400, Arginine biosynthesis bifunctional protein ArgJ, chloroplastic (Q10N79; by sequence model)
- Ostreococcus lucimarinus (strain CCE9901): OSTLU_33128, Arginine biosynthesis bifunctional protein ArgJ, chloroplastic (A4S1K1; by sequence model)
- Paracoccidioides brasiliensis (strain Pb03): PABG_05513, Arginine biosynthesis bifunctional protein ArgJ, mitochondrial (C0SCV8; by sequence model)
- Paracoccidioides brasiliensis (strain Pb18): PADG_05827, Arginine biosynthesis bifunctional protein ArgJ, mitochondrial (C1GEZ1; by sequence model)
- Paracoccidioides lutzii (strain ATCC MYA-826 / Pb01) (Paracoccidioides brasiliensis): PAAG_07327, Arginine biosynthesis bifunctional protein ArgJ, mitochondrial (C1H986; by sequence model)
- Parastagonospora nodorum (strain SN15 / ATCC MYA-4574 / FGSC 10173) (Glume blotch fungus) (Phaeosphaeria nodorum): ARG2, Amino-acid acetyltransferase, mitochondrial (Q0U6Q5)
- Parasynechococcus marenigrum (strain WH8102): argJ, Arginine biosynthesis bifunctional protein ArgJ (Q7U3S6; by sequence model)
- Pasteurella multocida (strain Pm70): argA, Amino-acid acetyltransferase (Q9CMJ6)
- Pectobacterium atrosepticum (strain SCRI 1043 / ATCC BAA-672) (Erwinia carotovora subsp. atroseptica): argA, Amino-acid acetyltransferase (Q6D8H5; by sequence model)
- Pectobacterium carotovorum subsp. carotovorum (strain PC1): argA, Amino-acid acetyltransferase (C6DAG1; by sequence model)
- Penicillium rubens (strain ATCC 28089 / DSM 1075 / NRRL 1951 / Wisconsin 54-1255) (Penicillium chrysogenum): arg2, Amino-acid acetyltransferase, mitochondrial (B6H6F3); Pc22g15960, Arginine biosynthesis bifunctional protein ArgJ, mitochondrial (B6HQD4; by sequence model)
- Photobacterium profundum (strain SS9): argA, Amino-acid acetyltransferase (Q6LMZ6; by sequence model)
- Photorhabdus laumondii subsp. laumondii (strain DSM 15139 / CIP 105565 / TT01) (Photorhabdus luminescens subsp. laumondii): argA, Amino-acid acetyltransferase (Q7N8S4; by sequence model)
- Physcomitrium patens (Spreading-leaved earth moss) (Physcomitrella patens): PHYPADRAFT_213576, Arginine biosynthesis bifunctional protein ArgJ, chloroplastic (A9SLE5; by sequence model)
- Phytophthora infestans (strain T30-4) (Potato late blight agent): PITG_04698, Arginine biosynthesis bifunctional protein ArgJ, mitochondrial (D0N1U4; by sequence model)
- Podospora anserina (strain S / ATCC MYA-4624 / DSM 980 / FGSC 10383) (Pleurage anserina): ARG2, Amino-acid acetyltransferase, mitochondrial (B2B2C5); Pa_2_2830, Arginine biosynthesis bifunctional protein ArgJ, mitochondrial (B2B4X6; by sequence model)
- Populus trichocarpa (Western balsam poplar) (Populus balsamifera subsp. trichocarpa): POPTRDRAFT_746969, Arginine biosynthesis bifunctional protein ArgJ, chloroplastic (B9NAN0; by sequence model)
- Postia placenta (strain ATCC 44394 / Madison 698-R) (Brown rot fungus) (Poria monticola): POSPLDRAFT_134690, Arginine biosynthesis bifunctional protein ArgJ, mitochondrial (B8PH83; by sequence model)
- Prochlorococcus marinus (strain MIT 9313): argJ, Arginine biosynthesis bifunctional protein ArgJ (Q7V436; by sequence model)
- Prochlorococcus marinus (strain NATL2A): argJ, Arginine biosynthesis bifunctional protein ArgJ (Q46I07; by sequence model)
- Prochlorococcus marinus (strain SARG / CCMP1375 / SS120): argJ, Arginine biosynthesis bifunctional protein ArgJ (Q7VEF9; by sequence model)
- Prochlorococcus marinus subsp. pastoris (strain CCMP1986 / NIES-2087 / MED4): argJ, Arginine biosynthesis bifunctional protein ArgJ (Q7V3M5; by sequence model)
- Proteus mirabilis (strain HI4320): argA, Amino-acid acetyltransferase (B4F2F5; by sequence model)
- Pseudomonas aeruginosa (strain ATCC 15692 / DSM 22644 / CIP 104116 / JCM 14847 / LMG 12228 / 1C / PRS 101 / PAO1): argA, Amino-acid acetyltransferase (P22567); argJ, Arginine biosynthesis bifunctional protein ArgJ (Q9HW04; by sequence model)
- Pseudomonas aeruginosa (strain LESB58): argA, Amino-acid acetyltransferase (B7V594; by sequence model)
- Pseudomonas aeruginosa (strain UCBPP-PA14): argA, Amino-acid acetyltransferase (Q02EG0; by sequence model)
- Pseudomonas fluorescens (strain ATCC BAA-477 / NRRL B-23932 / Pf-5): argA, Amino-acid acetyltransferase (Q4K434; by sequence model); argJ, Arginine biosynthesis bifunctional protein ArgJ (Q4K7C2; by sequence model)
- Pseudomonas fluorescens (strain Pf0-1): argA, Amino-acid acetyltransferase (Q3K4Z8; by sequence model); argJ, Arginine biosynthesis bifunctional protein ArgJ (Q3K7U0; by sequence model)
- Pseudomonas fluorescens (strain SBW25): argA, Amino-acid acetyltransferase (C3K3V3; by sequence model)
- Pseudomonas paraeruginosa (strain DSM 24068 / PA7) (Pseudomonas aeruginosa (strain PA7)): argA, Amino-acid acetyltransferase (A6VDY0; by sequence model)
- Pseudomonas putida (Arthrobacter siderocapsulatus): argA, Amino-acid acetyltransferase (P0A100)
- Pseudomonas putida (strain ATCC 47054 / DSM 6125 / CFBP 8728 / NCIMB 11950 / KT2440): argA, Amino-acid acetyltransferase (P0A0Z9); argJ, Arginine biosynthesis bifunctional protein ArgJ (P59612; by sequence model)
- Pseudomonas putida (strain GB-1): argA, Amino-acid acetyltransferase (B0KP70; by sequence model)
- Pseudomonas savastanoi pv. phaseolicola (strain 1448A / Race 6) (Pseudomonas syringae pv. phaseolicola (strain 1448A / Race 6)): argJ, Arginine biosynthesis bifunctional protein ArgJ (Q48EG7; by sequence model)
- Pseudomonas syringae pv. syringae: argA, Amino-acid acetyltransferase (P61919)
- Pseudomonas syringae pv. syringae (strain B728a): argJ, Arginine biosynthesis bifunctional protein ArgJ (Q4ZNZ9; by sequence model); argA, Amino-acid acetyltransferase (Q4ZZU5; by sequence model)
- Pseudomonas syringae pv. tomato (strain ATCC BAA-871 / DC3000): argJ, Arginine biosynthesis bifunctional protein ArgJ (Q87WZ4; by sequence model); argA, Amino-acid acetyltransferase (Q88AR2; by sequence model)
- Psychrobacter arcticus (strain DSM 17307 / VKM B-2377 / 273-4): argJ, Arginine biosynthesis bifunctional protein ArgJ (Q4FSF9; by sequence model)
- Pyrenophora tritici-repentis (strain Pt-1C-BFP) (Wheat tan spot fungus) (Drechslera tritici-repentis): PTRG_01175, Arginine biosynthesis bifunctional protein ArgJ, mitochondrial (B2VVA8; by sequence model); arg2, Amino-acid acetyltransferase, mitochondrial (B2WME0)
- Pyricularia oryzae (strain 70-15 / ATCC MYA-4617 / FGSC 8958) (Rice blast fungus) (Magnaporthe oryzae): MGG_04210, Arginine biosynthesis bifunctional protein ArgJ, mitochondrial (A4R5F6; by sequence model); ARG2, Amino-acid acetyltransferase, mitochondrial (A4RKF7)
- Ralstonia nicotianae (strain ATCC BAA-1114 / GMI1000) (Ralstonia solanacearum): argJ, Arginine biosynthesis bifunctional protein ArgJ (Q8XVJ7; by sequence model); argA, Amino-acid acetyltransferase (Q8XZZ5)
- Rhizobium meliloti (strain 1021) (Ensifer meliloti) (Sinorhizobium meliloti): argJ, Arginine biosynthesis bifunctional protein ArgJ (Q92MJ1; by sequence model)
- Rhodococcoides fascians (Rhodococcus fascians): argJ, Arginine biosynthesis bifunctional protein ArgJ (P96426; by sequence model)
- Rhodopirellula baltica (strain DSM 10527 / NCIMB 13988 / SH1): argJ, Arginine biosynthesis bifunctional protein ArgJ (Q7UUJ7; by sequence model)
- Rhodopseudomonas palustris (strain ATCC BAA-98 / CGA009): argJ, Arginine biosynthesis bifunctional protein ArgJ (P62064; by sequence model)
- Ricinus communis (Castor bean): RCOM_1202350, Arginine biosynthesis bifunctional protein ArgJ, chloroplastic (B9SZB6; by sequence model)
- Ruegeria pomeroyi (strain ATCC 700808 / DSM 15171 / DSS-3) (Silicibacter pomeroyi): argJ, Arginine biosynthesis bifunctional protein ArgJ (Q5LWL6; by sequence model)
- Saccharomyces cerevisiae (strain AWRI1631) (Baker's yeast): ARG7, Arginine biosynthesis bifunctional protein ArgJ, mitochondrial (B5VPI9; by sequence model)
- Saccharomyces cerevisiae (strain JAY291) (Baker's yeast): ARG7, Arginine biosynthesis bifunctional protein ArgJ, mitochondrial (C7GL62; by sequence model)
- Saccharomyces cerevisiae (strain Lalvin EC1118 / Prise de mousse) (Baker's yeast): ARG7, Arginine biosynthesis bifunctional protein ArgJ, mitochondrial (C8ZER4; by sequence model)
- Saccharomyces cerevisiae (strain RM11-1a) (Baker's yeast): ARG7, Arginine biosynthesis bifunctional protein ArgJ, mitochondrial (B3LLV5; by sequence model); ARG2, Amino-acid acetyltransferase, mitochondrial (B3LQ40)
- Saccharomyces cerevisiae (strain YJM789) (Baker's yeast): ARG7, Arginine biosynthesis bifunctional protein ArgJ, mitochondrial (A6ZMC1; by sequence model); ARG2, Amino-acid acetyltransferase, mitochondrial (A6ZPQ2)
- Salmonella arizonae (strain ATCC BAA-731 / CDC346-86 / RSK2980): argA, Amino-acid acetyltransferase (A9MS91; by sequence model)
- Salmonella typhi: argA, Amino-acid acetyltransferase (Q8Z421)
- Salmonella typhimurium (strain LT2 / SGSC1412 / ATCC 700720): argA, Amino-acid acetyltransferase (Q8ZMB8)
- Scheffersomyces stipitis (strain ATCC 58785 / CBS 6054 / NBRC 10063 / NRRL Y-11545) (Yeast) (Pichia stipitis): ARG2, Amino-acid acetyltransferase, mitochondrial (A3GG03); PICST_60752, Arginine biosynthesis bifunctional protein ArgJ, mitochondrial (A3LWC0; by sequence model)
- Schizosaccharomyces japonicus (strain yFS275 / FY16936) (Fission yeast): arg2, Amino-acid acetyltransferase, mitochondrial (B6JWC1); SJAG_01592, Arginine biosynthesis bifunctional protein ArgJ, mitochondrial (B6JYD2; by sequence model)
- Schizosaccharomyces pombe (strain 972 / ATCC 24843) (Fission yeast): arg6, Amino-acid acetyltransferase, mitochondrial (O94330); SPBC1271.14, Arginine biosynthesis bifunctional protein ArgJ, mitochondrial (O94346; by sequence model)
- Sclerotinia sclerotiorum (strain ATCC 18683 / 1980 / Ss-1) (White mold) (Whetzelinia sclerotiorum): SS1G_00621, Arginine biosynthesis bifunctional protein ArgJ 1, mitochondrial (A7E5P6; by sequence model); SS1G_03359, Arginine biosynthesis bifunctional protein ArgJ 2, mitochondrial (A7EDG9; by sequence model); arg2, Amino-acid acetyltransferase, mitochondrial (A7F8R0)
- Serratia proteamaculans (strain 568): argA, Amino-acid acetyltransferase (A8GIG8; by sequence model)
- Shewanella oneidensis (strain ATCC 700550 / JCM 31522 / CIP 106686 / LMG 19005 / NCIMB 14063 / MR-1): argA, Amino-acid acetyltransferase (P59292)
- Shigella flexneri: argA, Amino-acid acetyltransferase (P59293)
- Shouchella clausii (strain KSM-K16) (Alkalihalobacillus clausii): argJ, Arginine biosynthesis bifunctional protein ArgJ (Q5WEW8; by sequence model)
- Sordaria macrospora (strain ATCC MYA-333 / DSM 997 / K(L3346) / K-hell): SMAC_03990, Arginine biosynthesis bifunctional protein ArgJ, mitochondrial (D1ZHR9; by sequence model)
- Sorghum bicolor (Sorghum) (Sorghum vulgare): Sb01g039230, Arginine biosynthesis bifunctional protein ArgJ, chloroplastic (C5WPC2; by sequence model)
- Staphylococcus aureus (strain COL): argJ, Arginine biosynthesis bifunctional protein ArgJ (Q5HJJ0; by sequence model)
- Staphylococcus aureus (strain MRSA252): argJ, Arginine biosynthesis bifunctional protein ArgJ (Q6GKC3; by sequence model)
- Staphylococcus aureus (strain MSSA476): argJ, Arginine biosynthesis bifunctional protein ArgJ (Q6GCU3; by sequence model)
- Staphylococcus aureus (strain MW2): argJ, Arginine biosynthesis bifunctional protein ArgJ (Q8NYM7; by sequence model)
- Staphylococcus aureus (strain Mu50 / ATCC 700699): argJ, Arginine biosynthesis bifunctional protein ArgJ (P63575; by sequence model)
- Staphylococcus aureus (strain N315): argJ, Arginine biosynthesis bifunctional protein ArgJ (P63576; by sequence model)
- Staphylococcus epidermidis (strain ATCC 12228 / FDA PCI 1200): argJ, Arginine biosynthesis bifunctional protein ArgJ (Q8CSF9; by sequence model)
- Staphylococcus epidermidis (strain ATCC 35984 / DSM 28319 / BCRC 17069 / CCUG 31568 / BM 3577 / RP62A): argJ, Arginine biosynthesis bifunctional protein ArgJ (Q5HP22; by sequence model)
- Staphylococcus saprophyticus subsp. saprophyticus (strain ATCC 15305 / DSM 20229 / NCIMB 8711 / NCTC 7292 / S-41): argJ, Arginine biosynthesis bifunctional protein ArgJ (Q4A0N0; by sequence model)
- Streptococcus mutans serotype c (strain ATCC 700610 / UA159): argJ, Arginine biosynthesis bifunctional protein ArgJ (Q8DV45; by sequence model)
- Streptococcus thermophilus (strain ATCC BAA-250 / LMG 18311): argJ, Arginine biosynthesis bifunctional protein ArgJ (Q5M5L0; by sequence model)
- Streptococcus thermophilus (strain CNRZ 1066): argJ, Arginine biosynthesis bifunctional protein ArgJ (Q5M122; by sequence model)
- Streptomyces avermitilis (strain ATCC 31267 / DSM 46492 / JCM 5070 / NBRC 14893 / NCIMB 12804 / NRRL 8165 / MA-4680): argJ, Arginine biosynthesis bifunctional protein ArgJ (Q828A5; by sequence model)
- Streptomyces clavuligerus: argJ3, Arginine biosynthesis bifunctional protein ArgJ 3 (P0DJQ6; by sequence model); argJ2, Arginine biosynthesis bifunctional protein ArgJ 2 (P62252; by sequence model); argJ1, Arginine biosynthesis bifunctional protein ArgJ 1 (Q9LCS7; by sequence model)
- Streptomyces coelicolor (strain ATCC BAA-471 / A3(2) / M145): argJ, Arginine biosynthesis bifunctional protein ArgJ (Q8CK24; by sequence model)
- Symbiobacterium thermophilum (strain DSM 24528 / JCM 14929 / IAM 14863 / T): argJ, Arginine biosynthesis bifunctional protein ArgJ (Q67KC5; by sequence model)
- Synechococcus sp. (strain ATCC 27144 / PCC 6301 / SAUG 1402/1) (Anacystis nidulans): argJ, Arginine biosynthesis bifunctional protein ArgJ (Q5MZY1; by sequence model)
- Synechocystis sp. (strain ATCC 27184 / PCC 6803 / Kazusa): argJ, Arginine biosynthesis bifunctional protein ArgJ (P74122; by sequence model)
- Syntrophotalea carbinolica (strain DSM 2380 / NBRC 103641 / GraBd1) (Pelobacter carbinolicus): argJ, Arginine biosynthesis bifunctional protein ArgJ (Q3A246; by sequence model)
- Talaromyces marneffei (strain ATCC 18224 / CBS 334.59 / QM 7333) (Penicillium marneffei): PMAA_083870, Arginine biosynthesis bifunctional protein ArgJ, mitochondrial (B6QFZ6; by sequence model); arg2, Amino-acid acetyltransferase, mitochondrial (B6QS64)
- Talaromyces stipitatus (strain ATCC 10500 / CBS 375.48 / QM 6759 / NRRL 1006) (Penicillium stipitatum): arg2, Amino-acid acetyltransferase, mitochondrial (B8M3T8); TSTA_118750, Arginine biosynthesis bifunctional protein ArgJ, mitochondrial (B8M9V7; by sequence model)
- Thalassiosira pseudonana (Marine diatom) (Cyclotella nana): THAPSDRAFT_2779, Arginine biosynthesis bifunctional protein ArgJ, mitochondrial (B8BVB6; by sequence model)
- Thermobifida fusca (strain YX): argJ, Arginine biosynthesis bifunctional protein ArgJ (Q47N80; by sequence model)
- Thermosynechococcus vestitus (strain NIES-2133 / IAM M-273 / BP-1): argJ, Arginine biosynthesis bifunctional protein ArgJ (Q8DHN4; by sequence model)
- Thermotoga maritima (strain ATCC 43589 / DSM 3109 / JCM 10099 / NBRC 100826 / MSB8): argJ, Arginine biosynthesis bifunctional protein ArgJ (Q9X2A3; by sequence model)
- Thermus thermophilus (strain ATCC 27634 / DSM 579 / HB8): argJ, Arginine biosynthesis bifunctional protein ArgJ (Q5SJ18; by sequence model)
- Thermus thermophilus (strain ATCC BAA-163 / DSM 7039 / HB27): argJ, Arginine biosynthesis bifunctional protein ArgJ (P96137; by sequence model)
- Thiobacillus denitrificans (strain ATCC 25259 / T1): argJ, Arginine biosynthesis bifunctional protein ArgJ (Q3SMQ9; by sequence model)
- Uncinocarpus reesii (strain UAMH 1704) (Gymnoascus siglerae): UREG_04192, Arginine biosynthesis bifunctional protein ArgJ, mitochondrial (C4JMY4; by sequence model)
- Vanderwaltozyma polyspora (strain ATCC 22028 / DSM 70294 / BCRC 21397 / CBS 2163 / NBRC 10782 / NRRL Y-8283 / UCD 57-17) (Kluyveromyces polysporus): Kpol_1073p15, Arginine biosynthesis bifunctional protein ArgJ, mitochondrial (A7TPS8; by sequence model); ARG2, Amino-acid acetyltransferase, mitochondrial (A7TQL5)
- Verticillium alfalfae (strain VaMs.102 / ATCC MYA-4576 / FGSC 10136) (Verticillium wilt of alfalfa) (Verticillium albo-atrum): VDBG_00178, Arginine biosynthesis bifunctional protein ArgJ, mitochondrial (C9S923; by sequence model)
- Vibrio atlanticus (strain LGP32) (Vibrio splendidus (strain Mel32)): argA, Amino-acid acetyltransferase (B7VJZ6; by sequence model)
- Vibrio cholerae serotype O1 (strain ATCC 39315 / El Tor Inaba N16961): argA, Amino-acid acetyltransferase (Q9KPQ0)
- Vibrio parahaemolyticus serotype O3:K6 (strain RIMD 2210633): argA, Amino-acid acetyltransferase (Q87M87; by sequence model)
- Vibrio vulnificus (strain CMCP6): argA, Amino-acid acetyltransferase (P59294)
- Vibrio vulnificus (strain YJ016): argA, Amino-acid acetyltransferase (Q7MIA6; by sequence model)
- Vitis vinifera (Grape): VITISV_037692, Arginine biosynthesis bifunctional protein ArgJ, chloroplastic (A5AEC8; by sequence model)
- Wolinella succinogenes (strain ATCC 29543 / DSM 1740 / CCUG 13145 / JCM 31913 / LMG 7466 / NCTC 11488 / FDC 602W) (Vibrio succinogenes): argJ, Arginine biosynthesis bifunctional protein ArgJ (Q7MAC9; by sequence model)
- Yarrowia lipolytica (strain CLIB 122 / E 150) (Yeast) (Candida lipolytica): YALI0E13057g, Arginine biosynthesis bifunctional protein ArgJ, mitochondrial (Q6C627; by sequence model); ARG2, Amino-acid acetyltransferase, mitochondrial (Q6CEE1)
- Yersinia enterocolitica serotype O:8 / biotype 1B (strain NCTC 13174 / 8081): argA, Amino-acid acetyltransferase (A1JPB6; by sequence model)
- Yersinia pestis: argA, Amino-acid acetyltransferase (Q8ZH86)
- Yersinia pestis bv. Antiqua (strain Angola): argA, Amino-acid acetyltransferase (A9R2Q4; by sequence model)
- Yersinia pestis bv. Antiqua (strain Antiqua): argA, Amino-acid acetyltransferase (Q1CAR0; by sequence model)
- Yersinia pestis bv. Antiqua (strain Nepal516): argA, Amino-acid acetyltransferase (Q1CFC4; by sequence model)
- Yersinia pseudotuberculosis serotype I (strain IP32953): argA, Amino-acid acetyltransferase (Q667G9; by sequence model)
- Yersinia pseudotuberculosis serotype IB (strain PB1/+): argA, Amino-acid acetyltransferase (B2JZ56; by sequence model)
- Yersinia pseudotuberculosis serotype O:1b (strain IP 31758): argA, Amino-acid acetyltransferase (A7FFE9; by sequence model)
- Yersinia pseudotuberculosis serotype O:3 (strain YPIII): argA, Amino-acid acetyltransferase (B1JQD9; by sequence model)
- Zea mays (Maize): Arginine biosynthesis bifunctional protein ArgJ, chloroplastic (C0PF72; by sequence model)
- Zygosaccharomyces rouxii (Yeast) (Saccharomyces rouxii): ZYRO0E01232g, Arginine biosynthesis bifunctional protein ArgJ, mitochondrial (C5E3Y4; by sequence model)
- Zymomonas mobilis subsp. mobilis (strain ATCC 31821 / ZM4 / CP4): argJ, Arginine biosynthesis bifunctional protein ArgJ (Q5NP13; by sequence model)

Literature: PMID:7126172, PMID:23894642, PMID:12049647, PMID:15838030, PMID:12459178, PMID:10931207
